RHEA:58364: a medium-chain primary fatty alcohol + NADP(+) = a medium-chain fatty aldehyde + NADPH + H(+)

Participants:
- a medium-chain primary fatty alcohol [medium-chain primary fatty alcohol]: CHEBI:142605; formula CH3OR, charge 0; SMILES *CO
- NADP(+) [NADP(3−)]: CHEBI:58349; formula C21H25N7O17P3, charge -3; SMILES NC(=O)c1ccc[n+]([C@@H]2O[C@H](COP(=O)([O-])OP(=O)([O-])OC[C@H]3O[C@@H](n4cnc5c(N)ncnc54)[C@H](OP(=O)([O-])[O-])[C@@H]3O)[C@@H](O)[C@H]2O)c1
- a medium-chain fatty aldehyde [medium-chain fatty aldehyde]: CHEBI:142621; formula CHOR, charge 0; SMILES *C=O
- NADPH [NADPH(4−)]: CHEBI:57783; formula C21H26N7O17P3, charge -4; SMILES NC(=O)C1=CN([C@@H]2O[C@H](COP(=O)([O-])OP(=O)([O-])OC[C@H]3O[C@@H](n4cnc5c(N)ncnc54)[C@H](OP(=O)([O-])[O-])[C@@H]3O)[C@@H](O)[C@H]2O)C=CC1
- H(+) [hydron]: CHEBI:15378; formula H, charge 1; SMILES [H+]
Reaction SMILES (left to right): *CO.NC(=O)C1=CC=C[N+]([C@@H]2O[C@H](COP(=O)([O-])OP(=O)([O-])OC[C@H]3O[C@@H](N4C=NC5=C4N=CN=C5N)[C@H](OP(=O)([O-])[O-])[C@@H]3O)[C@@H](O)[C@H]2O)=C1>>*C([H])=O.NC(=O)C1=CN([C@@H]2O[C@H](COP(=O)([O-])OP(=O)([O-])OC[C@H]3O[C@@H](N4C=NC5=C4N=CN=C5N)[C@H](OP(=O)([O-])[O-])[C@@H]3O)[C@@H](O)[C@H]2O)C=CC1.[H+]
Status: approved, chemically balanced.
Gene Ontology function: GO:0008106 alcohol dehydrogenase (NADP+) activity
Specific form of: a primary alcohol + NADP(+) = an aldehyde + NADPH + H(+) (RHEA:15937)
General form of 17 reaction(s):
- (Z)-non-6-en-1-ol + NADP(+) = (Z)-non-6-enal + NADPH + H(+) (RHEA:58328)
- (E)-non-2-en-1-ol + NADP(+) = (E)-non-2-enal + NADPH + H(+) (RHEA:58332)
- a 4-hydroxynonen-1-ol + NADP(+) = a 4-hydroxynonenal + NADPH + H(+) (RHEA:58336)
- (2E,6Z)-nona-2,6-dien-1-ol + NADP(+) = (2E,6Z)-nona-2,6-dienal + NADPH + H(+) (RHEA:58368)
- (E)-oct-2-en-1-ol + NADP(+) = (2E)-octenal + NADPH + H(+) (RHEA:58372)
- decan-1-ol + NADP(+) = decanal + NADPH + H(+) (RHEA:58376)
- nonan-1-ol + NADP(+) = nonanal + NADPH + H(+) (RHEA:58380)
- octan-1-ol + NADP(+) = octanal + NADPH + H(+) (RHEA:58384)
- heptan-1-ol + NADP(+) = heptanal + NADPH + H(+) (RHEA:58400)
- hexan-1-ol + NADP(+) = hexanal + NADPH + H(+) (RHEA:58404)
- undecan-1-ol + NADP(+) = undecanal + NADPH + H(+) (RHEA:58408)
- (E)-hex-2-en-1-ol + NADP(+) = (E)-hex-2-enal + NADPH + H(+) (RHEA:58424)
- (E,E)-2,4-hexadien-1-ol + NADP(+) = (E,E)-2,4-hexadienal + NADPH + H(+) (RHEA:58428)
- (E)-4-oxonon-2-en-1-ol + NADP(+) = (E)-4-oxonon-2-enal + NADPH + H(+) (RHEA:58432)
- 4-methylpentan-1-ol + NADP(+) = 4-methylpentanal + NADPH + H(+) (RHEA:58436)
- dodecan-1-ol + NADP(+) = dodecanal + NADPH + H(+) (RHEA:59448)
- (Z)-hept-4-en-1-ol + NADP(+) = (Z)-hept-4-enal + NADPH + H(+) (RHEA:88199)

Enzymes curated in Swiss-Prot (1 proteins, 1 organisms):
- Mus musculus (Mouse): Rdh11, Retinol dehydrogenase 11 (Q9QYF1; experimental; PMID:12807874)

Literature: PMID:12807874
